VAV1: pathway-derived functional interactions
Reactome functional interaction network. Organism: Homo sapiens.

- VAV1 acts on [activation, catalysis] CDC42, HRAS, RHOA.
- VAV1 acts on [activation] ARHGAP5, PRKCQ, WAS.
- VAV1 acts on [catalysis] KRAS, NRAS, RHOB, RHOC.
- VAV1 acts on and is acted on by [activation, catalysis, same complex, same reaction, shared input] SYK.
- VAV1 acts on and is acted on by [activation, same complex, shared input] PIK3R1.
- VAV1 acts on and is acted on by [activation] PIK3CA.
- VAV1 acts on and is acted on by [catalysis, same complex, same reaction, shared input] BTK, GRAP2, GRB2, ITK, LAT, LCP2, PLCG1.
- VAV1 acts on and is acted on by [catalysis, same complex, shared input] BLNK, CD79A, CD79B, IGHD, IGHM, IGHV, IGHV1-2, IGHV1-46, IGHV1-69, IGHV2-5, IGHV2-70, IGHV3-11, IGHV3-13, IGHV3-23, IGHV3-30, IGHV3-33, IGHV3-48, IGHV3-53, IGHV3-7, IGHV3-9, IGHV4-34, IGHV4-39, IGHV4-59, IGHV7-81, IGKC, IGKV1-12, IGKV1-16, IGKV1-17, IGKV1-33, IGKV1-39, IGKV1-5, IGKV1D-12, IGKV1D-16, IGKV2-29, IGKV2-30, IGKV2D-28, IGKV2D-30, IGKV2D-40, IGKV3-11, IGKV3-15, IGKV3-20, IGKV3D-20, IGKV4-1, IGKV5-2, IGLC1, IGLC2, IGLC3, IGLC6, IGLC7, IGLV, IGLV1-40, IGLV1-44, IGLV1-47, IGLV1-51, IGLV2-11, IGLV2-14, IGLV2-23, IGLV2-8, IGLV3-1, IGLV3-19, IGLV3-21, IGLV3-25, IGLV3-27, IGLV6-57, IGLV7-43, NCK1, PLCG2, SH3KBP1, SHC1, SOS1, TEC.
- VAV1 acts on and is acted on by [catalysis, same reaction, shared input] VAV2, VAV3.
- VAV1 is acted on by [activation, catalysis, same complex, same reaction, shared input] CD247, CD3G, LCK, LYN.
- VAV1 is acted on by [activation, catalysis, same complex, shared input] FYN.
- VAV1 is acted on by [activation, catalysis, same reaction] IGHE.
- VAV1 is acted on by [activation, catalysis] KIT, KITLG.
- VAV1 is acted on by [activation, same complex, shared input] JAK2.
- VAV1 is acted on by [activation, same reaction] B2M, CD3D, CD3E, CD8A, CD8B, FCER1A, FCER1G, HLA-A, MS4A2, TRAV3, TRB, ZAP70.
- VAV1 is acted on by [activation] CD4, FCERI, GNA13, GNAQ, GNGT1, HLA-DRA, HLA-DRB1, IL1RAP, IL1RL1, IL33, IL6, IL6R, IL6ST, IRAK1, IRAK4, JAK1, LMO4, MYD88, TRAF6, WUGSC:H_GS165O14.2.
- VAV1 is acted on by [catalysis, same complex, shared input] FCGR1A, FCGR2A, FCGR3A, IGHG1, IGHG2, IGHG3, IGHG4, PAK1, PAK2, PAK3, V1-11, V1-13, V1-16, V1-20, V1-3, V1-5, V1-7, V1-9, V2-11, V2-15, V2-17, V2-19, V2-8, V3-2, V3-3, V3-4, V4-1, V4-2, V4-6, V5-1, V5-4, V5-6.
- VAV1 is acted on by [catalysis] KDR, PTK2, SHB, SRC, VEGFA, YES1.
- VAV1 is functionally linked, without direction, to [activation, catalysis, inhibition, same complex, shared input] RAC1.
- VAV1 is functionally linked, without direction, to [activation, catalysis, inhibition] RAC2, RHOG.
- VAV1 is functionally linked, without direction, to [same complex, shared input] CBL, CD28, CD80, CD86, CRKL, CXCL12, CXCR4, EPO, EPOR, IRS2, NCK2, PIK3CD, RAPGEF1, SOCS1.
- VAV1 is functionally linked, without direction, to [same complex] CD19.
- VAV1 is functionally linked, without direction, to [same reaction] GNB1, GNG2, LAT2.
- VAV1 is inhibited by (-) [inhibition] PTPN11.